glycolate and glyoxylate degradation II

Organism: Arabidopsis thaliana
Source: AraCyc PMN 17

Identifier: GLYOXDEG-PWY
Pathway class: Glycolate Degradation
Linked pathways: (S)-malate -> glyoxylate cycle; glycolate -> photorespiration I
References: PMID 14966218, 15272001, 2914930

Summary:
Supporting evidence for this pathway in Arabidopsis thaliana col: Enzyme(s) that catalyzes one or more of the key reactions in this pathway were predicted in Arabidopsis thaliana col. Summary from MetaCyc: Escherichia coli is able to utilize either glycolate or glyoxylate as a sole source of carbon and energy. There are two routes of this metabolism, the one shown here in which metabolism flows into the TCA cycle and an alternate route (glycolate and glyoxylate degradation I) in which it flows into glycolysis. The alternate route (glycolate and glyoxylate degradation I) is apparently essential for Escherichia coli to be able to grow on either of these two substrates because a mutational block in its key enzyme (glyoxylate carboligase) precludes growth on either substrate. This pathway (glycolate and glyoxylate degradation II) appears to play an ancillary role because a mutational block in its key enzyme (malate synthase G) has no detectable effect on the utilization of either substrate, although it must be significant because malate synthase is strongly induced by the presence of glyoxylate. (Escherichia coli has two malate synthases, this one, called G and another, called A, which participates in the glyoxylate cycle.) The essentiality of the other pathway (glycolate and glyoxylate degradation I) may reflect the fact that that it feeds into glycolysis and therefore becomes a source of acetyl-CoA which is essential for this pathway (glycolate and glyoxylate degradation II). In addition to the utilization of exogenous glycolate and glyoxylate, these pathways also allow Escherichia coli to utilize glyoxylate that was endogenously generated as a by-product of purine metabolism and DNA repair. Review: Clark, D.P. and J. E. Cronan, EcoSal Module 3.4.4

Steps:
1. an electron-transfer quinone + glycolate [in] => an electron-transfer quinol + glyoxylate [in] (EC 1.1.99.14; RXN0-7229)
   enzyme: D-lactate dehydrogenase [cytochrome], mitochondrial, encoded by GDH (AT5G06580); located in plastid
2. acetyl-CoA + H2O + glyoxylate => H+ + (S)-malate + coenzyme A (EC 2.3.3.9; MALSYN-RXN)
   enzyme: malate synthase, encoded by MLS (AT5G03860); evidence: PMID 15272001. Note: Arabidopsis thaliana mutants defective in this gene were shown to lack malate synthase activity [PMID 15272001]. It was shown that, in the mutants, compared to the levels incorporated in wild type, 60% of 14C from radiolabeled acetate was incorporated into sugars and twice as much 14CO2 was released [PMID 15272001].

Genes (2): AT5G06580, MLS
